Mechanism of the NFKB Signaling Pathway Mediated by LINC01093Overexpression of LINC01093 can target ICAM-1 negatively and then inhibit apoptosis and enhance proliferation by suppressing the NFKB signaling pathway, thereby attenuating AH
LINC01093 Upregulation Protects against Alcoholic Hepatitis through Inhibition of NF-κB Signaling Pathway. Xu Shi, et al. Mol Ther Nucleic Acids. 2019 Sep 6;17:791-803. PMC6716105, F7

Mechanism of the NF-κB Signaling Pathway Mediated by LINC01093Overexpression of LINC01093 can target ICAM-1 negatively and then inhibit apoptosis and enhance proliferation by suppressing the NF-κB signaling pathway, thereby attenuating AH. NF-κB, nuclear factor κB; ICAM-1, intercellular cell adhesion molecule-1; AH, alcoholic hepatitis.

Possible Homo sapiens genes, matched automatically to the figure's text: ICAM1, LINC01093, CASP3, BAX
